neohesperidin
Homo sapiens, Comparative Toxicogenomics Database, MeSH C546526

Neohesperidin results in increased expression of mRNA:
- BGLAP, BMP2, CTNNB1, LEF1, MYC, RUNX2, TCF7 (PMID 34020675)
- FGF21, PPARA (PMID 28554169)

Neohesperidin results in increased expression of protein:
- BGLAP, RUNX2 (PMID 34455928)
- SIRT1 (PMID 28554169)

Neohesperidin affects the methylation of promoter:
- SNHG1 (PMID 34455928)

Neohesperidin results in decreased expression of mRNA:
- SNHG1 (PMID 34455928)

Interactions in context:
- SNHG1 protein inhibits the reaction [neohesperidin results in increased expression of BGLAP mRNA] (PMID 34455928)
- SNHG1 protein inhibits the reaction [neohesperidin results in increased expression of BGLAP protein] (PMID 34455928)
- DKK1 protein inhibits the reaction [neohesperidin results in increased expression of and results in decreased phosphorylation of CTNNB1 protein] (PMID 34020675)
- DKK1 protein inhibits the reaction [neohesperidin results in increased expression of CTNNB1 mRNA] (PMID 34020675)
- neohesperidin results in increased expression of and results in decreased phosphorylation of CTNNB1 protein (PMID 34020675)
- XAV939 inhibits the reaction [neohesperidin results in increased expression of and results in decreased phosphorylation of CTNNB1 protein] (PMID 34020675)
- [Ascorbic Acid co-treated with neohesperidin co-treated with pycnogenols co-treated with Tocopherols co-treated with Hyaluronic Acid] inhibits the reaction [[Air Pollutants results in increased abundance of Vehicle Emissions] which results in increased expression of CXCL8 mRNA] (PMID 35150043)
- DKK1 protein inhibits the reaction [neohesperidin results in increased expression of LEF1 mRNA] (PMID 34020675)
- DKK1 protein inhibits the reaction [neohesperidin results in increased expression of MYC mRNA] (PMID 34020675)
- DKK1 protein inhibits the reaction [neohesperidin results in increased expression of TCF7 mRNA] (PMID 34020675)
- neohesperidin inhibits the reaction [Fatty Acids, Nonesterified results in increased expression of FASN mRNA] (PMID 28554169)
- neohesperidin inhibits the reaction [Fatty Acids, Nonesterified results in increased expression of HMGCR mRNA] (PMID 28554169)
- [Ascorbic Acid co-treated with neohesperidin co-treated with pycnogenols co-treated with Tocopherols co-treated with Hyaluronic Acid] inhibits the reaction [[Air Pollutants results in increased abundance of Vehicle Emissions] which results in increased expression of IL1A mRNA] (PMID 35150043)
- [Ascorbic Acid co-treated with neohesperidin co-treated with pycnogenols co-treated with Tocopherols co-treated with Hyaluronic Acid] inhibits the reaction [[Air Pollutants results in increased abundance of Vehicle Emissions] which results in increased expression of IL6 mRNA] (PMID 35150043)
- neohesperidin inhibits the reaction [Palmitic Acid results in decreased expression of NFE2L2 mRNA] (PMID 32759940)
- SR18292 inhibits the reaction [neohesperidin inhibits the reaction [Palmitic Acid results in decreased expression of NFE2L2 mRNA]] (PMID 32759940)
- neohesperidin inhibits the reaction [Fatty Acids, Nonesterified results in decreased expression of PPARA protein] (PMID 28554169)
- SNHG1 protein inhibits the reaction [neohesperidin results in increased expression of RUNX2 mRNA] (PMID 34455928)
- SNHG1 protein inhibits the reaction [neohesperidin results in increased expression of RUNX2 protein] (PMID 34455928)
- neohesperidin inhibits the reaction [Fatty Acids, Nonesterified results in increased expression of SREBF1 mRNA] (PMID 28554169)
- neohesperidin inhibits the reaction [Palmitic Acid results in decreased expression of TFAM mRNA] (PMID 32759940)
- SR18292 inhibits the reaction [neohesperidin inhibits the reaction [Palmitic Acid results in decreased expression of TFAM mRNA]] (PMID 32759940)
- [Ascorbic Acid co-treated with neohesperidin co-treated with pycnogenols co-treated with Tocopherols co-treated with Hyaluronic Acid] inhibits the reaction [[Air Pollutants results in increased abundance of Vehicle Emissions] which results in increased expression of TNF mRNA] (PMID 35150043)

Effects on cell and tissue processes:
- neohesperidin promotes the reaction [[[Dexamethasone co-treated with beta-glycerophosphoric acid co-treated with Ascorbic Acid] results in increased ossification] which results in increased alkaline phosphatase activity], in Bone and Bones, Mesenchymal Stem Cells, Cells, Cultured (PMID 34020675)
- neohesperidin results in increased alkaline phosphatase activity, in Bone and Bones, Mesenchymal Stem Cells, Cells, Cultured (PMID 34020675)
- neohesperidin inhibits the reaction [[Palmitic Acid affects ATP metabolic process] which results in decreased abundance of Adenosine Triphosphate], in Hep G2 Cells (PMID 32759940)
- SR18292 inhibits the reaction [neohesperidin inhibits the reaction [[Palmitic Acid affects ATP metabolic process] which results in decreased abundance of Adenosine Triphosphate]], in Hep G2 Cells (PMID 32759940)
- neohesperidin results in increased cell population proliferation, in Bone and Bones, Mesenchymal Stem Cells, Cells, Cultured (PMID 34020675)
- FGF21 protein affects the reaction [neohesperidin inhibits the reaction [[Fatty Acids, Nonesterified affects cellular triglyceride homeostasis] which results in increased abundance of Triglycerides]], in Hep G2 Cells (PMID 28554169)
- neohesperidin inhibits the reaction [[Fatty Acids, Nonesterified affects cellular triglyceride homeostasis] which results in increased abundance of Triglycerides], in Hep G2 Cells (PMID 28554169)
- neohesperidin inhibits the reaction [[Fatty Acids, Nonesterified affects cholesterol homeostasis] which results in increased abundance of Cholesterol], in Hep G2 Cells (PMID 28554169)
- neohesperidin inhibits the reaction [[Fatty Acids, Nonesterified affects lipid homeostasis] which results in increased abundance of Lipids], in Hep G2 Cells (PMID 28554169)
- neohesperidin inhibits the reaction [Palmitic Acid results in decreased mitochondrial proliferation], in Hep G2 Cells, Mitochondria (PMID 32759940)
- SR18292 inhibits the reaction [neohesperidin inhibits the reaction [Palmitic Acid results in decreased mitochondrial proliferation]], in Hep G2 Cells, Mitochondria (PMID 32759940)
- neohesperidin promotes the reaction [[Dexamethasone co-treated with beta-glycerophosphoric acid co-treated with Ascorbic Acid] results in increased ossification], in Bone and Bones, Mesenchymal Stem Cells, Cells, Cultured (PMID 34020675)
- neohesperidin promotes the reaction [[[Dexamethasone co-treated with beta-glycerophosphoric acid co-treated with Ascorbic Acid] results in increased ossification] which results in increased abundance of Calcium], in Bone and Bones, Mesenchymal Stem Cells, Cells, Cultured (PMID 34020675)
- [Ascorbic Acid co-treated with neohesperidin co-treated with pycnogenols co-treated with Tocopherols co-treated with Hyaluronic Acid] inhibits the reaction [[Air Pollutants results in increased abundance of Vehicle Emissions] which results in increased pigment accumulation in tissues], in Skin, Cells, Cultured (PMID 35150043)
- [Ascorbic Acid co-treated with neohesperidin co-treated with pycnogenols co-treated with Tocopherols co-treated with Hyaluronic Acid] results in decreased pigment accumulation in tissues, in Skin (PMID 35150043)
- neohesperidin results in increased positive regulation of alkaline phosphatase activity, in Femur, Bone Marrow, Mesenchymal Stem Cells, Cells, Cultured (PMID 34455928)
- neohesperidin results in increased positive regulation of osteoblast differentiation, in Femur, Bone Marrow, Mesenchymal Stem Cells, Cells, Cultured (PMID 34455928)
- SNHG1 protein inhibits the reaction [neohesperidin results in increased positive regulation of osteoblast differentiation], in Femur, Bone Marrow, Mesenchymal Stem Cells, Cells, Cultured (PMID 34455928)
- neohesperidin inhibits the reaction [Palmitic Acid results in decreased succinate dehydrogenase activity], in Hep G2 Cells, Mitochondria (PMID 32759940)
- SR18292 inhibits the reaction [neohesperidin inhibits the reaction [Palmitic Acid results in decreased succinate dehydrogenase activity]], in Hep G2 Cells, Mitochondria (PMID 32759940)
- neohesperidin inhibits the reaction [[Palmitic Acid affects triglyceride metabolic process] which results in increased abundance of Triglycerides], in Hep G2 Cells (PMID 32759940)
- SR18292 inhibits the reaction [neohesperidin inhibits the reaction [[Palmitic Acid affects triglyceride metabolic process] which results in increased abundance of Triglycerides]], in Hep G2 Cells (PMID 32759940)
